Organism: Homo sapiens
Source: CORUM
Cell line: HeLa cells, HEK293 cells
Purification: fluorescence technology
Reference: PMID 32786061

Subunits (2):
- KEAP1 (kelch like ECH associated protein 1): Kelch-like ECH-associated protein 1
- NFE2L2 (NFE2 like bZIP transcription factor 2): Nuclear factor erythroid 2-related factor 2

Complex: KEAP1-NRF2 complex
Under physiological conditions, KEAP1 protein binds to NRF2 and functions as an adaptor protein for cullin 3 (encoded by Cul3 in humans) E3 ubiquitin ligase, which polyubiquitinates NRF2. Consequently, NRF2 is ubiquitinated and degraded by the proteasome. Hence, the transcriptional activity of NRF2 is potently inhibited under normal conditions. If NRF2 dissociates from the cytoplasmic complex with KEAP1, it enters the nucleus, and accumulates there to drive transcription of genes, which encode a coordinated system of anti-oxidant and anti-inflammatory enzymes (PMID: 29263788).
Functions: response to stress; regulation of inflammatory response
Drugs: After DMF reaction, NRF2 dissociates from the cytoplasmic complex with KEAP1, enters the nucleus, and accumulates there to drive transcription of genes, which encode a coordinated system of anti-oxidant and anti-inflammatory enzymes (PMID: 29263788).
